tRNA processing

Organisms with evidence: Escherichia coli K-12 substr. MG1655
Source: MetaCyc

Identifier: PWY0-1479
Pathway class: Nucleic Acid Processing
Expected taxonomic range: Bacteria
References: PMID 1400219, 11871663, 7509797

Summary:
tRNAs are the molecular adapters that allow the synthesis of proteins based on mRNAs transcribed from protein-coding genes. The active form of tRNA is generated by a combination of nuclease-based processing, the modification of select nucleosides, and finally charging via the tRNA charging.

tRNA processing is a multi-step pathway carried out by a mix of endonucleases and exonucleases. Processing begins with the endonucleolytic cleavage of individual tRNA precursors from RNAs containing multiple tRNAs. This initial cleavage can generate precursor molecules with a long 5' trailing end or with a short 5' extension. Precursors with a long trailer require additional exonucleolytic processing before the other nucleases in the pathway can act.

Following this initial processing step, a suite of ribonucleases cut down the 5' and 3' ends to yield the final, processed tRNA.

Although this processing pathway can function with as a few as one of its constituent exonucleases, the final tRNA product may be "imperfect," with a 3' end that may be longer or shorter than normal.

Reactions in order:
1. a polycistronic tRNA precursor + H2O => a tRNA precursor with a 5' extension and a long 3' trailer + a polycistronic tRNA precursor (EC 3.1.26.12; RXN0-6478)
   enzyme: ribonuclease [Escherichia coli], encoded by rne (b1084); cofactors: Mg2+; located in cytosol, inner membrane (sensu Gram-negative Bacteria)
2. a tRNA precursor with a 5' extension and a long 3' trailer + H2O => a tRNA precursor with a 5' extension and a short 3' extension + a nucleoside 5'-monophosphate (EC 3.1.13.1; RXN0-6479)
   enzyme: exoribonuclease II [Escherichia coli], encoded by rnb (b1286); located in cytosol
   enzyme: polynucleotide phosporylase [Escherichia coli], encoded by pnp (b3164); located in cytosol
3. a polycistronic tRNA precursor + H2O => a tRNA precursor with a 5' extension and a short 3' extension + a polycistronic tRNA precursor (EC 3.1.26.12; RXN0-6485)
   enzyme: ribonuclease [Escherichia coli], encoded by rne (b1084); cofactors: Mg2+; located in cytosol, inner membrane (sensu Gram-negative Bacteria)
4. a tRNA precursor with a 5' extension and a short 3' extension => a tRNA precursor with a 5' extension + a ribonucleoside 5'-monophosphate (EC 3.1.13.5; RXN0-6483)
   enzyme: RNase D exonuclease [Escherichia coli], encoded by rnd (b1804); located in cytosol
   enzyme: RNase T exonuclease [Escherichia coli], encoded by rnt (b1652); located in cytosol
   follows step 2
5. a tRNA precursor with a 5' extension and a short 3' extension + phosphate => a tRNA precursor with a 5' extension + a ribonucleoside diphosphate (EC 2.7.7.56; RXN0-6481)
   no enzyme is linked to this step in the database
   follows step 3, 2
6. a tRNA precursor with a 5' extension and a long 3' trailer + H2O => a tRNA precursor with a 5' extension + a ribonucleoside 5'-monophosphate (EC 3.1.13.1; RXN0-4222)
   enzyme: RNase BN ribonuclease [Escherichia coli], encoded by rbn (b2268); cofactors: Mg2+, Co2+; activated by K+; located in cytosol
   follows step 1
7. a tRNA precursor with a 5' extension + H2O => an uncharged tRNA + a tRNA fragment (EC 3.1.26.5; RXN0-6480)
   enzyme: ribonuclease [Escherichia coli], encoded by rnpA (b3704); located in cytosol
   enzyme: ribonuclease [Escherichia coli], encoded by rnpB
   follows step 4, 5
8. a tRNA precursor with a 5' extension and a short 3' extension + H2O => a tRNA precursor with a short 3' extension + a tRNA fragment (EC 3.1.26.5; 3.1.26.5-RXN)
   enzyme: ribonuclease [Escherichia coli], encoded by rnpA (b3704); cofactors: Mg2+; inhibited by neomycin B; located in cytosol
   enzyme: ribonuclease [Escherichia coli], encoded by rnpB
   follows step 3, 2
9. a tRNA precursor with a short 3' extension + phosphate => an uncharged tRNA + a ribonucleoside diphosphate (EC 2.7.7.56; RXN0-6482)
   no enzyme is linked to this step in the database
10. a tRNA precursor with a short 3' extension => an uncharged tRNA + a nucleoside 5'-monophosphate (EC 3.1.13.5; RXN0-6484)
   enzyme: RNase T exonuclease [Escherichia coli], encoded by rnt (b1652); located in cytosol
   enzyme: RNase D exonuclease [Escherichia coli], encoded by rnd (b1804); located in cytosol
   follows step 8

Genes (8): rne, rnb, pnp, rnd, rnt, rbn, rnpA, rnpB
